MNXR120201: dolichyl-phosphooligosaccharide-protein glycotransferase

Reaction: an archeal dolichol phosphate (MNXM1106790) + a [M. voltae protein]-L-asparagine-[trisaccharide] (MNXM148754) + H(+) (MNXM1) = 6-(L-threonyl)-2-acetamido-2-deoxy-beta-uronatemannosyl-(1->4)-2,3-diacetamido-2,3-dideoxy-beta-D-uronateglucosyl-(1->3)-N-acetyl-alpha-D-glucosaminyl-(C55 omega-saturated dolichyl phosphate) (MNXM147858) + L-asparagine residue (MNXM7711)
Mass and charge balanced.
EC numbers: 2.4.99.21 (dolichyl-phosphooligosaccharide-protein glycotransferase)

The same reaction in each source database:
- MetaCyc RXN-16573: 6-(L-threonyl)-2-acetamido-2-deoxy-beta-uronatemannosyl-(1->4)-2,3-diacetamido-2,3-dideoxy-beta-D-uronateglucosyl-(1->3)-N-acetyl-alpha-D-glucosaminyl-(C55 omega-saturated dolichyl phosphate) + a [protein]-L-asparagine => omega-saturated C55 dolichol phosphate + a [M. voltae protein]-L-asparagine-[trisaccharide] + H+
- ModelSEED rxn47292: Protein-L-Asparagine + 6-(L-threonyl)-2-acetamido-2-deoxy-beta-uronatemannosyl-(1->4)-2,3-diacetamido-2,3-dideoxy-beta-D-uronateglucosyl-(1->3)-N-acetyl-alpha-D-glucosaminyl-(C55 omega-saturated dolichyl phosphate) = H+ + omega-saturated C55 dolichol phosphate + N-Glycoprotein-M-voltae
